Inflammation and Cardiovascular Disease Associated With Hemodialysis for End-Stage Renal Disease
Inflammation and Cardiovascular Disease Associated With Hemodialysis for End-Stage Renal Disease. Yinghui Wang, et al. Front Pharmacol. 2022;13:800950. PMC8867697, F1

Complement activation promotes coagulation. C3, the initiator of the complement activation pathway, can be cleaved into effector components, namely C3a and C3b. In CKD-induced complement activation, C3a directly promotes coagulation by enhancing platelet aggregation and adhesion. Meanwhile, C3b promotes the synthesis of C5 convertase to induce C5 cleavage to produce C5a and C5b. C5a directly stimulates neutrophils and monocytes to increase the expression of TF and thus induce thrombosis. In renal replacement therapy, C5b comes into contact with the dialysis membrane and, together with multiple complements (C6–C9), mediates the production of MAC and induces coagulation. In turn, coagulation secondary to complement activation can amplify complement and coagulation activation through positive feedback from thrombin on C3 cleavage. TF, tissue factor; MAC, membrane attack complex; AP, alternative pathway; LP, lectin pathway; CP, classical pathway.

Text mining of the figure suggests these Homo sapiens genes: CP, C3, CS, C5
